Organism: Homo sapiens

Regulation collected from pathway and interaction resources:
1. Binding partners, no direction known: CENPT [HPRD, SPIKE; PMID 16169070]; PISD [HPRD, SPIKE; PMID 16169070]; TBC1D17 [HPRD, SPIKE; PMID 16169070]

Intercellular roles and location: intracellular, transmembrane

Target: DHX29
Identifier: Q7Z478
Protein name: ATP-dependent RNA helicase DHX29